Ligand: A0A0R4J1N5
Organism: Mus musculus

Receptors in cell-cell communication lists:
- E9Q9A6: listed by OmniPath ligrecextra; stimulation; PMID 11706020, 23331499, 17208301, 12974481, 30111632, 11564763
- Il20ra (Interleukin-20 receptor subunit alpha): listed by OmniPath ligrecextra; stimulation; PMID 11706020, 23331499, 12974481, 17208301, 11564763
- Il22ra1 (Interleukin-22 receptor subunit alpha-1): listed by OmniPath ligrecextra; stimulation; PMID 23331499, 12974481, 17208301, 30111632, 11564763
- Q8VHM7: listed by OmniPath ligrecextra; PMID 20061404